# hsa-miR-186-5p

Organism: Homo sapiens
Source: miRTarBase
Content: experimentally tested microRNA to target interactions; genes are those of the organism named

Repressed targets with strong evidence (29):
- ABCB1 (ATP binding cassette subfamily B member 1): Luciferase reporter assay (site AACTTCTGC UUTAAAAAAGTTUUCUUUAAATATACCTACTCATT TTTGTGGGAATGG, AAC TTCTGCGCTATGTGTGTCGUCUTGAAATATACCTA CTCATTTTTGTGGGAATGG); PMID 26626440
- AKAP12 (A-kinase anchoring protein 12): Immunohistochemistry, Luciferase reporter assay, Microarray, qRT-PCR, Western blot; PMID 20979053
- ANXA9 (annexin A9): Luciferase reporter assay, Western blotting, qRT-PCR (site ugaggcuggaacuguUUCUUUa); PMID 37841425
- CSNK2A1 (casein kinase 2 alpha 1): Immunoblot, Luciferase reporter assay, qRT-PCR, Western blot (site GAUCCAGUGUUGGAAUUCUUUG); PMID 23137536
- CXCL13 (C-X-C motif chemokine ligand 13): Luciferase reporter assay, Western blotting, qRT-PCR; PMID 35251568
- F8 (coagulation factor VIII): Luciferase reporter assay, Western blotting, qRT-PCR; PMID 32850803
- FGF2 (fibroblast growth factor 2): Luciferase reporter assay (site AAAUGUCCAUUUUUAUUCUUUA, TAATGTCCTTTTTTTAAGAAAA); PMID 28213656
- FOXO1 (forkhead box O1): Immunohistochemistry, Northern blot, qRT-PCR, Western blot; PMID 20028871
- GJA1 (gap junction protein alpha 1): qRT-PCR, Western blot; PMID 26283635
- HCST (hematopoietic cell signal transducer): Luciferase reporter assay, Western blotting, qRT-PCR (site AACACCUGUAGUCGUAUUCUUUC); PMID 36499501
- HIF1A (hypoxia inducible factor 1 subunit alpha): ChIP-seq, Immunohistochemistry, In situ hybridization, Luciferase reporter assay, qRT-PCR, Western blot; PMID 27159677
- HOXA9 (homeobox A9): Luciferase reporter assay, Western blotting, qRT-PCR (site GAUCCAAGCCAUAAAAUUCUUUA); PMID 31802902
- KRT8 (keratin 8): Luciferase reporter assay, Western blotting, Immunohistochemistry (IHC), qRT-PCR; PMID 33061604
- MAP3K2 (mitogen-activated protein kinase kinase kinase 2): Luciferase reporter assay, qRT-PCR, Western blot; PMID 27498924
- MOB1A (MOB kinase activator 1A): PAR-CLIP, luciferasereporterassay, westernblotting, qrt-pcr; PMID 33413543
- NCSTN (nicastrin): Luciferase reporter assay, ELISA (site ugucuuuuuccuuuAUUCUUUu); PMID 25100943
- P2RX7 (purinergic receptor P2X 7): qRT-PCR, Luciferase reporter assay (site AAAGGUGGCCACAAAUUCUUUG); PMID 18682393
- PAK5 (p21 (RAC1) activated kinase 5): Luciferase reporter assay, qRT-PCR, Western blot; PMID 26231038
- PPM1B (protein phosphatase, Mg2+/Mn2+ dependent 1B): Luciferase reporter assay, qRT-PCR, Western blot; PMID 26494000
- PTTG1 (PTTG1 regulator of sister chromatid separation, securin): Luciferase reporter assay; PMID 23671127
- PVT1 (Pvt1 oncogene): Luciferase reporter assay, qRT-PCR, Western blot; PMID 28122299
- RAB27A (RAB27A, member RAS oncogene family): Luciferase reporter assay, qRT-PCR, Western blotting (site gaguaaauauuuaguUUCUUUu); PMID 34291859
- RAB27B (RAB27B, member RAS oncogene family): Luciferase reporter assay, qRT-PCR, Western blotting (site ugcuuuccuGCAGAGUUCUUUg); PMID 34291859
- RELA (RELA proto-oncogene, NF-kB subunit): Luciferase reporter assay; PMID 28213656
- SETD2 (SET domain containing 2, histone lysine methyltransferase): Luciferase reporter assay (site cucuuuuuuaguauGUUCUUUA, cucuuuuuuaguauCCCUGGGa); PMID 27159677
- SNHG6 (small nucleolar RNA host gene 6): Luciferase reporter assay, Microarray, qRT-PCR (site uuaauuAAGGGUGAAUAUUCUUUg); PMID 32968636
- TWIST1 (twist family bHLH transcription factor 1): Luciferase reporter assay, qRT-PCR, Western blot; PMID 27835599, 25867064
- VEGFA (vascular endothelial growth factor A): Chromatin immunoprecipitation, Immunoblot, Immunohistochemistry, Luciferase reporter assay, Microarray, qRT-PCR; PMID 27322147
- XIAP (X-linked inhibitor of apoptosis): Luciferase reporter assay, qRT-PCR, Western blot; PMID 26231038

Weak evidence from CLASH, PMID 23622248 (408):
ABCF2, ABT1, ACAA2, ACOT12, ACTL8, AGBL3, AGO1, AGO2, AHCTF1, AKR1A1, ALDH16A1, ALDH1B1, AMBRA1, AMZ1, ANKRD11, ANKRD17, ANKZF1, ANO3, ANTXR2, APC, APEH, ARHGAP39, ARL14, ARL5B, ARL6IP4,
ARRB1, ATL3, ATP1B3, BDP1, BEND3, BEND5, BHLHE41, BICD1, BRCA1, BTF3L4, BUB1, C2CD5, CAD, CAMK2B, CAMSAP3, CAND1, CBR1, CBX2, CBX3, CCAR1, CCT4, CCT6A, CD2AP, CDT1, CEBPG,
CEP192, CHMP2A, CHTOP, CKAP5, CLDN23, CLDN9, CLK1, CLPTM1, CNBP, CNOT6L, COG2, COG8, COX17, COXFA4, CRAMP1, CREBRF, CRNKL1, CTPS1, CUEDC2, DAGLB, DARS2, DBN1, DCAF16, DDB1, DDX21,
DDX42, DEK, DHPS, DLG3, DNASE2, DOCK3, DPYSL5, DSP, DUS3L, ECH1, ECHS1, EEF1A1, EEF1D, EEF2, EIF1, EIF2A, EIF3C, EIF3G, EIF4G2, EIF5, EMC2, ERCC3, EZR, FAAP100, FAHD2A,
FAM117B, FAM177A1, FASN, FBXO42, FEM1B, FGFR2, FIBP, FNIP2, FOCAD, FOXM1, FOXRED2, FUNDC2, G2E3, G3BP1, GAREM1, GATAD2B, GCSAML, GGPS1, GMFB, GNG12, GOLGA4, GOLGA7, GRIK5, GUCY1B1, H1-0,
H1-2, H1-4, H2BC11, H2BC12, H2BC17, H3C15, HDGF, HELZ, HMOX2, HNRNPA1, HNRNPC, HNRNPL, HNRNPU, HSP90AA1, HSP90AB1, HUWE1, ID4, IFT70A, IGF2BP3, IKBIP, ILF3, INPP5F, IRF2BP2, ITGB1, ITM2B,
ITPKB, ITSN2, JCAD, JOSD1, JPT2, JUND, KCTD12, KDM3B, KHSRP, KIF21A, KIF5B, KMT2C, KMT5A, KPNA1, KRT3, LBP, LIMA1, LLGL1, LPCAT1, LRRFIP1, MAP7D1, MAT2A, MATR3, MAVS, MDH1,
MDN1, MED15, MED8, METTL21A, MINK1, MOB3A, MRFAP1, MRPL42, MRPL45, MRPS15, MRPS16, MSANTD4, MSL3, MT-ATP6, MT-CO1, MT-CO3, MT-CYB, MT-ND5, MTA2, MTSS2, MYLIP, MYO19, MYSM1, MZT2B, NAA10,
NASP, NCAPD2, NCAPD3, NDUFA2, NDUFA7, NDUFB6, NENF, NGLY1, NID1, NMT1, NOL8, NSD1, NSRP1, NUDT13, NUP42, NVL, NXN, PABPC4, PCDH10, PCGF1, PCNP, PDAP1, PDCD5, PEG10, PGAM1,
PKP2, PLEKHH2, PLEKHM3, PLPP4, PLS1, PLXNA1, PLXNB2, POLD3, POLR2D, PPARGC1B, PPCS, PPL, PPM1F, PPP1R15B, PPP4R2, PPRC1, PRKAB2, PROCA1, PRPF8, PSMA2, PSMD13, PSMD2, PSMD3, PSMD4, PSMD8,
PSME1, PSME3IP1, PTP4A1, PTPMT1, PTPN13, PUM1, PUM3, QRICH1, RACK1, RAF1, RAG1, RALA, RALGDS, RANBP10, RANBP2, RAPH1, RASSF1, RBFOX2, RBM10, RBM27, RBM28, RBM5, RBM8A, RCC1L, RIF1,
RLIM, RNASEH1, RNF113A, RNF149, RNF167, RNF40, RNPEP, RPL14, RPL18A, RPL27, RPL29, RPL32, RPL36, RPL4, RPL5, RPL7L1, RPL9, RPLP1, RPS2, RPS21, RPS26, RPS4X, RPS7, RRM2, RRP1B,
SAT2, SCFD1, SCRIB, SEC24B, SEPTIN9, SERP1, SERPINA12, SETD7, SHC2, SHMT2, SIN3B, SLC15A4, SLC25A13, SLC4A1AP, SLC6A6, SMARCC2, SMN2, SNRNP35, SNRNP40, SNX6, SOAT1, SP1, SPECC1, SPECC1L, SPEN,
SPTLC1, SPTY2D1, SRGAP2, SRPK1, SRRM2, SRSF11, SRSF2, SSR2, ST13, ST3GAL5, STAG2, STARD8, STK24, STK25, STOX2, SUMO2, SUPT16H, SYNJ2BP, TADA3, TARS3, TCP1, TENT4B, TEX261, TGOLN2, THOC1,
THOC5, TLCD3A, TLN1, TM9SF3, TMBIM6, TMEM11, TOP1, TOP2A, TRAP1, TRIM2, TSEN15, TTI2, TUBB, TUBB2B, TUBB4B, TUFM, TXN2, UBE2E2, UBE2E3, UBE2K, UBE2Q1, UBL3, UBXN6, ULK1, UNK,
USP19, USP9X, UTP11, UTP25, VPS13B, VPS13C, VPS45, WDR11, WDR62, WEE1, WLS, WNK1, XPO7, XRCC1, XRN2, YARS1, YWHAE, ZBTB33, ZBTB34, ZBTB4, ZC3H8, ZDHHC6, ZFP36L2, ZFP90, ZMAT2,
ZNF214, ZNF324, ZNF512B, ZNF516, ZNF629, ZNF770, ZNF793, ZNF80

Weak evidence from HITS-CLIP, PMID 19536157 (9):
- PER2 (period circadian regulator 2)
- SLC44A1 (solute carrier family 44 member 1)
- XRCC2 (X-ray repair cross complementing 2)
- PODXL (podocalyxin like)
- BLOC1S6 (biogenesis of lysosomal organelles complex 1 subunit 6)
- CLEC12B (C-type lectin domain family 12 member B)
- SAMD15 (sterile alpha motif domain containing 15)
- KIF6 (kinesin family member 6)
- LRRC3C (leucine rich repeat containing 3C)

Weak evidence from HITS-CLIP, PMID 23313552 (8):
ATP2A2, AVL9, CD164, ITGB8, MIER3, PHTF2, SEC24A, ZNF654

Weak evidence from HITS-CLIP, PMID 23824327 (18):
ABRAXAS2 CCDC80 CEMIP2 CGGBP1 DNAJC21 DSEL FRY ORAI1 POFUT4 POLR1G RCAN3 SASH1 SLC1A1 SLC30A4 SMAD1 SRP19 TBCA TGIF1

Weak evidence from HITS-CLIP, PMID 27418678 (3):
LDHA SON TTYH1

Weak evidence from PAR-CLIP, HITS-CLIP, PMID 21572407 (1):
HHIP

Weak evidence from PAR-CLIP, PMID 20371350 (25):
BAAT, IGFBP5, SLC30A7, C11orf24, THAP2, COX6A1P2, SETD6, MATCAP2, COX6A1, YY1, TNFRSF10A, GBP2, CHERP, NUP50, ZNF324B, PRECSIT, RANBP1, TMED2, BTN3A3, EXT1, PANK3, SDE2, CRK, LCLAT1, PHEX

Weak evidence from PAR-CLIP, PMID 21572407 (27):
MFF, AIMP1, AASDHPPT, RNF146, VKORC1L1, SIGLEC14, MYC, PDCD10, AFG2A, RGR, SIGLEC9, LINC00598, ACSL4, ZFP91, PLS3, SLC29A1, CDK5R1, YRDC, GOLIM4, CC2D2A, RORA, BLMH, ADIPOR2, CREBL2, TRMT9B,
YTHDF1, GAB2

Weak evidence from PAR-CLIP, PMID 22012620 (25):
- AGPAT5 (1-acylglycerol-3-phosphate O-acyltransferase 5)
- ALG10B (ALG10 alpha-1,2-glucosyltransferase B)
- ANKRD42 (ankyrin repeat domain 42)
- CCSAP (centriole, cilia and spindle associated protein)
- CENPCP1 (centromere protein C pseudogene 1)
- DLGAP5 (DLG associated protein 5)
- ERCC8 (ERCC excision repair 8, CSA ubiquitin ligase complex subunit)
- FBXO47 (F-box protein 47)
- HEMK1 (HemK methyltransferase 1, mitochondrial release factors N(5)-glutamine)
- HPSE (heparanase)
- IFTAP (intraflagellar transport associated protein)
- KLRD1 (killer cell lectin like receptor D1)
- LDHD (lactate dehydrogenase D)
- LRRC41 (leucine rich repeat containing 41)
- MYORG (myogenesis regulating glycosidase)
- PGK1 (phosphoglycerate kinase 1)
- PHC3 (polyhomeotic homolog 3)
- PLA2G4D (phospholipase A2 group IVD)
- SLC28A1 (solute carrier family 28 member 1)
- STMP1 (short transmembrane mitochondrial protein 1)
- TMEM135 (transmembrane protein 135)
- VCAM1 (vascular cell adhesion molecule 1)
- ZNF256 (zinc finger protein 256)
- ZNF333 (zinc finger protein 333)
- ZNF699 (zinc finger protein 699)

Weak evidence from PAR-CLIP, PMID 22100165 (25):
ABHD2, ANKRD26, AZIN1, CDC73, CEPT1, ERI1, ERN1, EXOC5, FPGT, GPC5, HAUS6, HNRNPA0, MTX3, POLR1B, RAB3GAP1, SEPTIN8, TBC1D19, TEX35, TLX3, TRIM59, UPF1, VPS36, ZNF583, ZSCAN16, ZWINT

Weak evidence from PAR-CLIP, PMID 23446348 (25):
LZIC, FRK, TBK1, PTGES3, ACER3, SMARCA5, SAT1, PAFAH1B2, INTU, NAA15, PURG, SUGT1, NHSL3, SLC7A5, KRTAP5-6, CSDE1, GNL3L, BTLA, PSAT1, PHIP, KIF14, KDELR1, DNAJC8, MTHFD2, PPIG

Weak evidence from PAR-CLIP, PMID 23592263 (20):
- ATP6V1B2 (ATPase H+ transporting V1 subunit B2)
- B2M (beta-2-microglobulin)
- BDNF-AS (BDNF antisense RNA)
- DYRK3 (dual specificity tyrosine phosphorylation regulated kinase 3)
- EPHA2 (EPH receptor A2)
- FAM217B (family with sequence similarity 217 member B)
- FIGN (fidgetin, microtubule severing factor)
- KNSTRN (kinetochore localized astrin (SPAG5) binding protein)
- LAPTM4A (lysosomal protein transmembrane 4 alpha)
- POTED (POTE ankyrin domain family member D)
- RAB2A (RAB2A, member RAS oncogene family)
- RBPJ (recombination signal binding protein for immunoglobulin kappa J region)
- RHOB (ras homolog family member B)
- SLC30A1 (solute carrier family 30 member 1)
- SNRNP27 (small nuclear ribonucleoprotein U4/U6.U5 subunit 27)
- SREK1IP1 (SREK1 interacting protein 1)
- TGFBR3 (transforming growth factor beta receptor 3)
- TSC22D2 (TSC22 domain family member 2)
- ZFHX3 (zinc finger homeobox 3)
- ZNF426 (zinc finger protein 426)

Weak evidence from PAR-CLIP, PMID 24398324 (5):
- BTG2 (BTG anti-proliferation factor 2)
- CNOT6 (CCR4-NOT transcription complex subunit 6)
- GCC2 (GRIP and coiled-coil domain containing 2)
- HAT1 (histone acetyltransferase 1)
- SFT2D2 (SFT2 domain containing 2)

Weak evidence from PAR-CLIP, PMID 26701625 (3):
- MLF2 (myeloid leukemia factor 2)
- PTPN6 (protein tyrosine phosphatase non-receptor type 6)
- SCGB2A2 (secretoglobin family 2A member 2)

Weak evidence from PAR-CLIP, PMID 27292025 (6):
- CXCL5 (C-X-C motif chemokine ligand 5)
- DCAF12 (DDB1 and CUL4 associated factor 12)
- DCBLD2 (discoidin, CUB and LCCL domain containing 2)
- DNAJB9 (DnaJ heat shock protein family (Hsp40) member B9)
- NEK2 (NIMA related kinase 2)
- UHMK1 (U2AF homology motif kinase 1)

Weak evidence from Sequencing, PAR-CLIP, PMID 20371350 (11):
- FRS2 (fibroblast growth factor receptor substrate 2)
- KCTD15 (potassium channel tetramerization domain containing 15)
- KIF11 (kinesin family member 11)
- LBR (lamin B receptor)
- MED4 (mediator complex subunit 4)
- RIMS3 (regulating synaptic membrane exocytosis 3)
- SF1 (splicing factor 1)
- SMAD5 (SMAD family member 5)
- YES1 (YES proto-oncogene 1, Src family tyrosine kinase)
- ZBTB21 (zinc finger and BTB domain containing 21)
- ZNF805 (zinc finger protein 805)

Weak evidence from Sequencing, PMID 20371350 (113):
- ACVR1 (activin A receptor type 1)
- ACVR2A (activin A receptor type 2A)
- AEN (apoptosis enhancing nuclease)
- AKAP11 (A-kinase anchoring protein 11)
- AMD1 (adenosylmethionine decarboxylase 1)
- AP1G1 (adaptor related protein complex 1 subunit gamma 1)
- ATL2 (atlastin GTPase 2)
- ATXN1 (ataxin 1)
- BBS10 (Bardet-Biedl syndrome 10)
- BCL11B (BCL11 transcription factor B)
- BRD1 (bromodomain containing 1)
- BTF3 (basic transcription factor 3)
- C18orf32 (chromosome 18 open reading frame 32)
- C1orf21 (chromosome 1 open reading frame 21)
- CACNB1 (calcium voltage-gated channel auxiliary subunit beta 1)
- CBX1 (chromobox 1)
- CD46 (CD46 molecule)
- CGN (cingulin)
- CHST11 (carbohydrate sulfotransferase 11)
- CMTM4 (CKLF like MARVEL transmembrane domain containing 4)
- CNOT4 (CCR4-NOT transcription complex subunit 4)
- CSNK1A1 (casein kinase 1 alpha 1)
- DEPDC1 (DEP domain containing 1)
- DLC1 (DLC1 Rho GTPase activating protein)
- DNAJC27 (DnaJ heat shock protein family (Hsp40) member C27)
- DUSP8 (dual specificity phosphatase 8)
- ELK1 (ETS transcription factor ELK1)
- ERI2 (ERI1 exoribonuclease family member 2)
- FBXL3 (F-box and leucine rich repeat protein 3)
- FBXL5 (F-box and leucine rich repeat protein 5)
- FIZ1 (FLT3 interacting zinc finger 1)
- FNIP1 (folliculin interacting protein 1)
- FOXK1 (forkhead box K1)
- FOXN2 (forkhead box N2)
- FOXP4 (forkhead box P4)
- GINS1 (GINS complex subunit 1)
- GLUL (glutamate-ammonia ligase)
- GNAI1 (G protein subunit alpha i1)
- HMGCS1 (3-hydroxy-3-methylglutaryl-CoA synthase 1)
- HMGXB4 (HMG-box containing 4)
- KATNAL1 (katanin catalytic subunit A1 like 1)
- KDM6B (lysine demethylase 6B)
- KIT (KIT proto-oncogene, receptor tyrosine kinase)
- KMT2D (lysine methyltransferase 2D)
- LUZP1 (leucine zipper protein 1)
- MAP3K21 (mitogen-activated protein kinase kinase kinase 21)
- MCL1 (MCL1 apoptosis regulator, BCL2 family member)
- MESD (mesoderm development LRP chaperone)
- NKAP (NFKB activating protein)
- NRP1 (neuropilin 1)
- NUAK1 (NUAK family kinase 1)
- NUFIP2 (nuclear FMR1 interacting protein 2)
- NUP62 (nucleoporin 62)
- ORC5 (origin recognition complex subunit 5)
- PIGG (phosphatidylinositol glycan anchor biosynthesis class G (EMM blood group))
- PIP4K2B (phosphatidylinositol-5-phosphate 4-kinase type 2 beta)
- PLIN3 (perilipin 3)
- PMAIP1 (phorbol-12-myristate-13-acetate-induced protein 1)
- PNP (purine nucleoside phosphorylase)
- PON2 (paraoxonase 2)
- PRPSAP1 (phosphoribosyl pyrophosphate synthetase associated protein 1)
- PRR3 (proline rich 3)
- PSMD9 (proteasome 26S subunit, non-ATPase 9)
- PTPN9 (protein tyrosine phosphatase non-receptor type 9)
- RAB11A (RAB11A, member RAS oncogene family)
- RAB12 (RAB12, member RAS oncogene family)
- RAB6A (RAB6A, member RAS oncogene family)
- RAN (RAN, member RAS oncogene family)
- RBM12B (RNA binding motif protein 12B)
- RETREG2 (reticulophagy regulator family member 2)
- RFK (riboflavin kinase)
- RIMS4 (regulating synaptic membrane exocytosis 4)
- RNF111 (ring finger protein 111)
- RNF2 (ring finger protein 2)
- RNF6 (ring finger protein 6)
- RSRC2 (arginine and serine rich coiled-coil 2)
- SAMTOR (S-adenosylmethionine sensor upstream of mTORC1)
- SEPTIN11 (septin 11)
- SLC39A10 (solute carrier family 39 member 10)
- SLTM (SAFB like transcription modulator)
- SMAD4 (SMAD family member 4)
- SMARCA2 (SWI/SNF related BAF chromatin remodeling complex subunit ATPase 2)
- SPIRE1 (spire type actin nucleation factor 1)
- SPRED2 (sprouty related EVH1 domain containing 2)
- SPRTN (SprT-like N-terminal domain)
- SRSF3 (serine and arginine rich splicing factor 3)
- SRSF6 (serine and arginine rich splicing factor 6)
- STK35 (serine/threonine kinase 35)
- TARDBP (TAR DNA binding protein)
- TEF (TEF transcription factor, PAR bZIP family member)
- TES (testin LIM domain protein)
- TEX15 (testis expressed 15, meiosis and synapsis associated)
- TLE4 (TLE family member 4, transcriptional corepressor)
- TMEM183A (transmembrane protein 183A)
- TMEM245 (transmembrane protein 245)
- TMEM64 (transmembrane protein 64)
- TNPO2 (transportin 2)
- TRAPPC10 (trafficking protein particle complex subunit 10)
- TRIP10 (thyroid hormone receptor interactor 10)
- TSPYL4 (TSPY like 4)
- TSR1 (TSR1 ribosome maturation factor)
- TULP4 (TUB like protein 4)
- TXNRD1 (thioredoxin reductase 1)
- VAV3 (vav guanine nucleotide exchange factor 3)
- WDR33 (WD repeat domain 33)
- WNT5A (Wnt family member 5A)
- YWHAH (tyrosine 3-monooxygenase/tryptophan 5-monooxygenase activation protein eta)
- ZC3H15 (zinc finger CCCH-type containing 15)
- ZIC5 (Zic family zinc finger 5)
- ZNF148 (zinc finger protein 148)
- ZNF385A (zinc finger protein 385A)
- ZNF652 (zinc finger protein 652)
- ZNF700 (zinc finger protein 700)

Weak evidence from qRT-PCR, PMID 24752326 (1):
- TERF2IP (TERF2 interacting protein)
